Pathway figure: Pyruvate as a Potential Beneficial Anion in Resuscitation Fluids
Paper: Pyruvate as a Potential Beneficial Anion in Resuscitation Fluids. Fang-Qiang Zhou. Front Med (Lausanne). 2022;9:905978. PMC9382911, F1
Candidate Homo sapiens genes, from OCR of the figure and alias matching: G6PD, PC, AR
Candidate Mus musculus genes, from OCR of the figure and alias matching: pc, H20, Ar

Caption: Exogenous pyruvate metabolism in cellular hypoxia. Exogenous pyruvate enters cell plasma with [H+]. The pyruvate or glycolytic pyruvate with [H+] spontaneously reduces to lactate with LDH free of energy in anoxia, leading to [H +] consumption and increment of the NAD+/NADH ratio that promotes the glycolytic pathway at glyceraldehyde-3-phosphate dehydrogenase. Exogenous pyruvate also facilitates glycolysis by stimulating the HIF-1α-EPO signal pathway, increasing G-6PD activity, thereby preserving the PPP pathway and GSH/GSSG ratio. It inhibits AR activity in the sorbitol pathway likely by competing inhibition, enhancing NAD+/NADH also in the second step of sorbitol pathway. Thus, pyruvate sustains canonical glycolytic pathways and glycolytic ATP. It also inhibits LDH-A to decline the pyruvate reduction to lactate. Pyruvate enters mitochondria with [H+] and oxidates in hypoxia and normoxia by renovating inhibited PDH in the TCA cycle, resulting in mitochondrial ATP generation and [H +] consumption. Also, it promotes the TCA cycle via anaplerosis with preservation of PC and ME activities. Hence, pyruvate reverses the Warburg effect. Pyruvate-based gluconeogenesis consumes additional [H +] in relation to lactate-based one in cytosol. Pyruvate has the most powerful energetics with the least oxygen consumption in equal molar ATP generation among lactate, acetate, citrate, and malate oxidation. AR, aldose reductase; ATP, adenosine triphosphate; G-3-PD, glyceraldehyde-3-phosphate dehydrogenase; G-6-PD, glucose-6-phosphate dehydrogenase; GSH/GSSG, glutathione (reduced/oxidized); HIF-1-EPO, hypoxia-inducible factor-1-erythropoienin; [H+], hydrogen in cellular hydrogen pool; [H+], hydrogen consumed in a molar basis; LDH, lactate dehydrogenase; ME, malic enzyme; NADH/NAD+, nicotinamide adenine dinucleotide (reduced/oxidized); PC, pyruvate carboxylase; PDH, pyruvate dehydrogenase; PFK-1, phosphofructokinase-1; PPP, pentose phosphate pathway; SP, sorbitol pathway; TCA cycle, tricarboxylic acid cycle with oxidative phosphorylation; TKA, thiokinase.
